MNXR169807: reaction in the MetaNetX namespace

Reaction: reduced [NADPH--hemoprotein reductase] (MNXM1090405) + (4Z,7Z,10Z,13Z,16Z,19Z)-docosahexaenoate (MNXM7161) + O2 (MNXM735438) = oxidized [NADPH--hemoprotein reductase] (MNXM1090406) + (19R,20S)-epoxy-(4Z,7Z,10Z,13Z,16Z)-docosapentaenoate (MNXM163021) + H2O (WATER)
Not balanced or not checked.

The same reaction in each source database:
- Rhea 52120: (4Z,7Z,10Z,13Z,16Z,19Z)-docosahexaenoate + reduced [NADPH--hemoprotein reductase] + O2 = (19R,20S)-epoxy-(4Z,7Z,10Z,13Z,16Z)-docosapentaenoate + oxidized [NADPH--hemoprotein reductase] + H2O + H(+)
